Curated chemical-gene interactions, Comparative Toxicogenomics Database
Organism: Bos taurus

Effects on cell and tissue processes:
- [Galactose results in increased peptidyl-tyrosine modification] which results in increased abundance of the compound, in Pulmonary Artery, Endothelial Cells, Cells, Cultured (PMID 29088535)

Compound: Nitro Compounds (MeSH D009574)
